# Aceneuramic acid
KEGG drug group DG02580

## Class
- Metabolizing enzyme substrate
- DG03304  NPL substrate

## Members
- D11016  Aceneuramic acid (JAN/USAN)  <JP>
- D09855  Sodium aceneuramate (JAN)

## Comment
- ATC code: M09AX05
